# hsa-miR-191-5p

Organism: Homo sapiens
Source: DIANA-TarBase

Experimentally supported targets (66):
AACS, ABHD3, ADNP, AHNAK, ARPC2, BICD2, BIRC3, CANX, CCNI, CDK6, CYTH2, DCBLD2, DTD2, EGR1, FLRT2, FOSL2, FUBP3, GET1, GIGYF2, GNPDA1, GRWD1, HNRNPM, IFFO2, IPO7, KNL1,
LMAN1, MID1IP1, MIEF1, MIGA1, MSH6, OAT, PI4KB, PIGG, PITPNM2, POLR3A, PPT2, PRKACA, PRRC2B, PTBP1, PTBP3, PTPN11, PWWP2A, RAD21, RBCK1, RHBDF2, SFPQ, SLC20A1, SLC49A3, STAT1, STX3,
TARS2, TCEAL9, TJP1, TJP2, TMED10, TMEM33, TMOD2, TNFRSF10B, TSC22D3, TTN, TXNRD1, UNC13A, USP44, VEZF1, WDFY1, ZNF367
